ERICH2 (Homo sapiens): relations recorded in Comparative Toxicogenomics Database

ERICH2 is affected by S-(1,2-dichlorovinyl)-L-cysteine [PMID 35811015]; acrylamide [PMID 32763439]; dexamethasone [PMID 25047013]; lipopolysaccharide [PMID 35811015]; methylparaben [PMID 31745603]; perfluorononanoic acid [PMID 32588087]; sodium arsenite [PMID 34032870]; titanium dioxide [PMID 34973136]; versicolorin A [PMID 32106047].